Relations of Homo sapiens ADH1B in HumanCyc, through Pathway Commons
These relations were computed from reaction records, so a cited paper may support only one of the underlying steps.

ADH1B catalyses a step that precedes the step catalysed by ALDH1B1 [PMID 7779080, 12726989, 15499379]; ALDH3A1 [PMID 2296157, 3466164, 6487654, 9823300, 10424772, 11762128 and 7 more]; ALDH3B1 [PMID 2296157, 3466164, 6487654, 9823300, 10424772, 11762128 and 5 more]; ALDH3B2 [PMID 2296157, 3466164, 6487654, 9823300, 10424772, 11762128 and 5 more]; CYP2A6 [PMID 12726989]; CYP2E1 [PMID 8627510, 10826103, 12726989, 15499379]; CYP2S1 [PMID 12726989]; CYP2U1 [PMID 12726989]; CYP4X1 [PMID 12726989].
ADH1B controls consumption of propan-2-ol [PMID 12726989, 21167143].
ADH1B controls production of acetone [PMID 12726989].